acycloguanosyl 5'-thymidyltriphosphate
Homo sapiens, Comparative Toxicogenomics Database, MeSH C556916

Effects on cell and tissue processes:
- acycloguanosyl 5'-thymidyltriphosphate results in increased apoptotic process, in Pancreas, Cell Line, Tumor (PMID 21044629)
- acycloguanosyl 5'-thymidyltriphosphate results in increased apoptotic process, in Pancreas (PMID 21044629)
- acycloguanosyl 5'-thymidyltriphosphate affects cell cycle, in Pancreas, Cell Line, Tumor (PMID 21044629)
- acycloguanosyl 5'-thymidyltriphosphate results in decreased cell population proliferation, in Pancreas, Cell Line, Tumor (PMID 21044629)
- acycloguanosyl 5'-thymidyltriphosphate results in decreased cell population proliferation, in Pancreas (PMID 21044629)
